ModelSEED model template for fungi. Each reaction is followed by the functional roles that bring it into a model.

ATP + BIOT + Apo-[acetyl-CoA carboxylase] <=> PPi + AMP + H+ + Holo-[acetyl-CoA carboxylase] (rxn06726; conditional)
ATP + BIOT + Apo-[methylmalonyl-CoA-carboxyltransferase] <=> PPi + AMP + H+ + Holo-[methylmalonyl-CoA-carboxyltransferase] (rxn06727; conditional)
CMP-N-acetylneuraminate + alpha-N-Acetylneuraminyl-2,3-beta-D-galactosyl-R <=> CMP + H+ + alpha-N-Acetylneuraminyl-2,8-alpha-N-acetylneuraminyl-2,3-beta-D- galactosyl-R (rxn06728; conditional)
ATP + BIOT + Apo-[propionyl-CoA-carboxylase (ATP-hydrolysing)] <=> PPi + AMP + H+ + Holo-[propionyl-CoA-carboxylase (ATP-hydrolysing)] (rxn06734; conditional)
CMP-N-acetylneuraminate + beta-D-Galactosyl-1,3-N-acetyl-D-galactosaminyl-R <=> CMP + H+ + alpha-N-Acetylneuraminyl-2,3-beta-D-galactosyl-1,3-N-acetyl-alpha-D- galactosaminyl-R (rxn06740; conditional)
UDP-N-acetyl-D-galactosamine + D-Glucuronyl-N-acetyl-1,3-beta-D-galactosaminylproteoglycan <=> UDP + H+ + N-Acetyl-beta-D-galactosaminyl-1,4-beta-D-glucuronyl-N-acetyl-1,3- beta-D-galactosaminylproteoglycan (rxn06741; conditional)
ATP + BIOT + Apo-[methylcrotonoyl-CoA-carboxylase] <=> PPi + AMP + H+ + Holo-[methylcrotonoyl-CoA-carboxylase] (rxn06742; conditional)
UDPglucuronate + 3-beta-D-Galactosyl-4-beta-D-galactosyl-O-beta-D-xylosylprotein <=> UDP + H+ + beta-D-Glucuronyl-1,3-D-galactosylproteoglycan (rxn06743; conditional)
CMP-N-acetylneuraminate + GA2 <=> CMP + H+ + GM2 (rxn06748; conditional)
  requires: lactosylceramide alpha-2,3-sialyltransferase (EC 2.4.99.9)
CMP-N-acetylneuraminate + GM2 <=> CMP + H+ + GD2 (rxn06750; conditional)
H2O + GM1 <=> Galactose + GM2 (rxn06751; gapfilling)
H2O + GM2 <=> Neu5Ac + GA2 (rxn06752; conditional)
3-phosphoadenylylsulfate + alpha-D-Glucosyl-1,6-alpha-D-glucosyl-1,6-alpha-D-glucosyl-1,3-1-O- alkyl-2-O-acylglycerol <=> Adenosine 3-5-bisphosphate + H+ + 6-Sulfo-alpha-D-glucosyl-1,6-alpha-D-glucosyl-1,6-alpha-D-glucosyl- 1,3-1-O-alkyl-2-O-acylglycerol (rxn06753; conditional)
CMP-N-acetylneuraminate + CPD-19631 <=> CMP + H+ + GM1 (rxn06757; conditional)
  requires: lactosylceramide alpha-2,3-sialyltransferase (EC 2.4.99.9)
CMP-N-acetylneuraminate + GM1 <=> CMP + H+ + GD1b (rxn06759; conditional)
Neu5Ac + GM1 <=> H2O + GD1a (rxn06760; conditional)
Phytoene <=> Phytofluene + H2 (rxn06784; gapfilling)
Phytofluene <=> zeta-Carotene + H2 (rxn06785; gapfilling)
UDP-glucose + Cyanohydrin <=> UDP + H+ + Cyanoglycoside (rxn06822; conditional)
  requires: cyanohydrin beta-glucosyltransferase (EC 2.4.1.85)
H2O + Cyanoglycoside <=> D-Glucose + Cyanohydrin (rxn06823; conditional)
Acetyl-CoA + R-S-Alanine <=> CoA + H+ + Mercapturonate (rxn06824; gapfilling)
trans-Cinnamoyl beta-D-glucoside + Optal <=> D-Glucose + Propyl cinnamate (rxn06843; conditional)
UDP-N-acetyl-D-galactosamine + Fuc-alpha1->2Gal-beta1->3GlcNAc-beta1->3Gal-beta1->4Glc-beta1-1'Cer <=> UDP + H+ + Type A glycolipid (rxn06857; gapfilling)
ATP + L-Glutamate + 10-Formyl-THF-L-glutamate <=> ADP + Phosphate + H+ + 10-Formyl-THF-polyglutamate (rxn06882; gapfilling)
H2O + 2 CO2 + 2 Succinate + Deacetylcephalosporin C <=> 2 O2 + 2 2-Oxoglutarate + Penicillin N (rxn06888; gapfilling)
Spermidine + [enzyme]-lysine <=> 1,3-Propanediamine + [eIF5A-precursor]-deoxyhypusine (rxn06900; conditional)
O2 + Cl- <=> Chlorite (rxn06953; conditional)
  requires: chlorite O2-lyase (EC 1.13.11.49)
S-Adenosyl-L-methionine + Methylarsonite <=> S-Adenosyl-homocysteine + 2 H+ + Cacodylate (rxn06966; conditional)
NAD + H+ + Reducedferredoxin <=> NADH + Oxidizedferredoxin (rxn06990; conditional)
  requires: ferredoxin---NAD+ reductase (EC 1.18.1.3)
H2O + O2 + alpha-Amino acid <=> NH3 + H2O2 + 2-Oxo acid (rxn07053; conditional)
  requires: D-glutamate oxidase (EC 1.4.3.7)
H2O + H+ + Amide <=> NH3 + Carboxylic acid (rxn07056; conditional)
  requires: 5-aminopentanamidase (EC 3.5.1.30) OR peptidyl-glutaminase (EC 3.5.1.43)
CoA + Indolepyruvate + Oxidizedferredoxin <=> CO2 + H+ + S-2-(Indol-3-yl)acetyl-CoA + Reducedferredoxin (rxn07193; conditional)
2 RSH + ROOH <=> H2O + ROH + R-S-S-R (rxn07199; gapfilling)
NADP + H2 <=> NADPH + H+ (rxn07200; conditional)
11 NADPH + S-Adenosyl-L-methionine + Acetyl-CoA + 18 H+ + 8 Malonyl-CoA <=> 6 H2O + 11 NADP + 9 CoA + 8 CO2 + S-Adenosyl-homocysteine + Dihydromonacolin L (rxn07217; conditional)
NADPH + Acetyl-CoA + 3 H+ + 3 Malonyl-CoA <=> H2O + NADP + 4 CoA + 3 CO2 + 6-Methylsalicylate (rxn07218; conditional)
D-Fructose + NDP-glucose <=> Sucrose + NDP (rxn07221; conditional)
2-Oxoglutarate + alpha,omega-Diamine <=> L-Glutamate + omega-Aminoaldehyde (rxn07225; conditional)
UDPglucuronate + N-Acetyl-alpha-D-glucosaminyl-(1->4)-beta-D-glucuronosylproteoglycan <=> UDP + H+ + beta-D-Glucuronosyl-(1->4)-N-acetyl-alpha-D-glucosaminyl-(1->4)- beta-D-glucuronosylproteoglycan (rxn07240; conditional)
UDPglucuronate + N-Acetyl-beta-D-galactosaminyl-(1->4)-beta-D- glucuronosylproteoglycan <=> UDP + H+ + beta-D-Glucuronosyl-(1->3)-N-acetyl-beta-D-galactosaminyl-(1->4)- beta-D-glucuronosylproteoglycan (rxn07241; conditional)
UDP-N-acetylglucosamine + beta-D-Glucuronyl-1,3-D-galactosylproteoglycan <=> UDP + H+ + alpha-N-Acetyl-D-glucosaminyl-(1->4)-beta-D-glucuronosyl-(1->3)- beta-D-galactosyl-(1->3)-beta-D-galactosyl-(1->4)-beta-D- xylosylproteoglycan (rxn07268; conditional)
NAD + Spermidine <=> NADH + H+ + Dehydrospermidine (rxn07308; conditional)
NADH + H+ + N-(4-Aminobutylidene)-[enzyme]-lysine <=> NAD + [eIF5A-precursor]-deoxyhypusine (rxn07309; conditional)
[enzyme]-lysine + Dehydrospermidine <=> 1,3-Propanediamine + N-(4-Aminobutylidene)-[enzyme]-lysine (rxn07310; conditional)
15-cis-Phytoene <=> 2 H2 + 9,9'-Di-cis-zeta-carotene (rxn07341; gapfilling)
9,9'-Di-cis-zeta-carotene <=> 2 H2 + 7,9,7',9'-Tetra-cis-lycopene (rxn07342; gapfilling)
Lycopene <=> H2 + 3,4-Dehydrolycopene (rxn07349; gapfilling)
Rhodovibrin <=> H2 + Hydroxyspirilloxanthin (rxn07354; gapfilling)
Chloroxanthin <=> H2 + Demethylspheroidene (rxn07365; gapfilling)
gamma-Carotene + H2 <=> 1',2'-Dihydro-gamma-carotene (rxn07371; gapfilling)
H2O + Phytate <=> Phosphate + myo-Inositol 1,2,3,4,6-pentakisphosphate (rxn07414; conditional)
H2O + Phytate <=> Phosphate + myo-Inositol pentakisphosphate (rxn07415; conditional)
H2O + Cholesterol-5alpha,6alpha-epoxide <=> 3beta,5alpha,6beta-Cholestanetriol (rxn07428; conditional)
H2O + O2 + L-Lysine <=> NH3 + H2O2 + Allysine (rxn07429; conditional)
H2O + L-Methionine + trdox <=> trdrd + L-Methionine (S)-S-oxide (rxn07437; conditional)
H2O + L-Methionine + trdox <=> trdrd + L-Methionine (R)-S-oxide (rxn07439; conditional)
  requires: L-methionine (R)-S-oxide reductase (EC 1.8.4.14)
FAD <=> AMP + H+ + Riboflavin cyclic-4',5'-phosphate (rxn07452; conditional)
  requires: FAD-AMP lyase (cyclizing) (EC 4.6.1.15)
2 ATP + NH3 + H2CO3 <=> 2 ADP + Phosphate + 2 H+ + Carbamoylphosphate (rxn07456; conditional)
H2O + Ala-Ala <=> 2 D-Alanine (rxn07466; conditional)
  requires: D-Ala-D-Ala dipeptidase (EC 3.4.13.22)
3-phosphoadenylylsulfate + Petromyzonol <=> Adenosine 3-5-bisphosphate + H+ + Petromyzonol 24-sulfate (rxn07604; conditional)
3-phosphoadenylylsulfate + Scymnol <=> Adenosine 3-5-bisphosphate + H+ + 5beta-Scymnol sulfate (rxn07605; conditional)
2 GTP <=> 2 PPi + cdiGMP (rxn07846; conditional)
H2O + trans-Zeatin riboside monoiphosphate <=> Phosphate + H+ + trans-Zeatin riboside (rxn07859; gapfilling)
ATP + ddca + 2-Acyl-sn-glycero-3-phosphoethanolamine dodecanoyl <=> PPi + AMP + phosphatidylethanolamine didodecanoyl (rxn07946; gapfilling)
ATP + Myristic acid + 2-Acyl-sn-glycero-3-phosphoethanolamine tetradecanoyl <=> PPi + AMP + phosphatidylethanolamine ditetradecanoyl (rxn07947; gapfilling)
ATP + tetradecenoate + 2-Acyl-sn-glycero-3-phosphoethanolamine tetradec-7-enoyl <=> PPi + AMP + phosphatidylethanolamine ditetradec-7-enoyl (rxn07948; gapfilling)
ATP + Palmitate + 2-Acyl-sn-glycero-3-phosphoethanolamine (n-C16:0) <=> PPi + AMP + phosphatidylethanolamine dihexadecanoyl (rxn07949; gapfilling)
ATP + hexadecenoate + 2-Acyl-sn-glycero-3-phosphoethanolamine hexadec-9-enoyl <=> PPi + AMP + phosphatidylethanolamine dihexadec-9enoyl (rxn07950; gapfilling)
ATP + ocdca + 2-Acyl-sn-glycero-3-phosphoethanolamine (n-C18:0) <=> PPi + AMP + phosphatidylethanolamine dioctadecanoyl (rxn07951; gapfilling)
ATP + octadecenoate + 2-Acyl-sn-glycero-3-phosphoethanolamine octadec-11-enoyl <=> PPi + AMP + phosphatidylethanolamine dioctadec-11-enoyl (rxn07952; gapfilling)
ATP + ddca + 2-Acyl-sn-glycero-3-phosphoglycerol dodecanoyl <=> PPi + AMP + Phosphatidylglycerol didodecanoyl (rxn07960; gapfilling)
ATP + Myristic acid + 2-Acyl-sn-glycero-3-phosphoglycerol tetradecanoyl <=> PPi + AMP + Phosphatidylglycerol ditetradecanoyl (rxn07961; gapfilling)
ATP + tetradecenoate + 2-Acyl-sn-glycero-3-phosphoglycerol tetradec-7-enoyl <=> PPi + AMP + Phosphatidylglycerol ditetradec-7-enoyl (rxn07962; gapfilling)
ATP + Palmitate + 2-Acyl-sn-glycero-3-phosphoglycerol hexadecanoyl <=> PPi + AMP + Phosphatidylglycerol dihexadecanoyl (rxn07963; gapfilling)
ATP + hexadecenoate + 2-Acyl-sn-glycero-3-phosphoglycerol hexadec-9-enoyl <=> PPi + AMP + Phosphatidylglycerol dihexadec-9-enoyl (rxn07964; gapfilling)
ATP + ocdca + 2-Acyl-sn-glycero-3-phosphoglycerol octadecanoyl <=> PPi + AMP + Phosphatidylglycerol dioctadecanoyl (rxn07965; gapfilling)
ATP + octadecenoate + 2-Acyl-sn-glycero-3-phosphoglycerol octadec-11-enoyl <=> PPi + AMP + Phosphatidylglycerol dioctadec-11-enoyl (rxn07966; gapfilling)
NADH + H+ + 2-Dehydro-L-gulonate <=> NAD + L-Idonate (rxn07969; gapfilling)
NADPH + H+ + 2-Dehydro-L-gulonate <=> NADP + L-Idonate (rxn07970; conditional)
  requires: gluconate 2-dehydrogenase (EC 1.1.1.215)
(R)-3-hydroxy-cis-dodec-5-enoyl-[acyl-carrier protein] <=> H2O + trans-3-cis-5-dodecenoyl-[acyl-carrier protein] (rxn07976; gapfilling)
(R)-3-hydroxy-cis-myristol-7-eoyl-[acyl-carrier protein] <=> H2O + trans-3-cis-7-myristoleoyl-[acyl-carrier protein] (rxn07977; gapfilling)
(R)-3-hydroxy-cis-palm-9-eoyl-[acyl-carrier protein] <=> H2O + trans-3-cis-9-palmitoleoyl-[acyl-carrier protein] (rxn07978; gapfilling)
R-3-Hydroxyoctadecanoyl-acyl-carrierprotein- <=> H2O + trans-octadec-2-enoyl-[acyl-carrier protein] (rxn07979; gapfilling)
(R)-3-hydroxy-cis-vacc-11-enoyl-[acyl-carrier protein] <=> H2O + trans-3-cis-11-vacceoyl-[acyl-carrier protein] (rxn07980; gapfilling)
(R)-3-Hydroxyacyl-[acyl-carrier protein] <=> H2O + But-2-enoyl-[acyl-carrier protein] (rxn07981; gapfilling)
NADPH + H+ + 3-oxo-cis-dodec-5-enoyl-[acyl-carrier protein] <=> NADP + (R)-3-hydroxy-cis-dodec-5-enoyl-[acyl-carrier protein] (rxn07987; gapfilling)
NADPH + H+ + 3-oxo-cis-myristol-7-eoyl-[acyl-carrier protein] <=> NADP + (R)-3-hydroxy-cis-myristol-7-eoyl-[acyl-carrier protein] (rxn07989; gapfilling)
NADPH + H+ + 3-oxo-cis-palm-9-eoyl-[acyl-carrier protein] <=> NADP + (R)-3-hydroxy-cis-palm-9-eoyl-[acyl-carrier protein] (rxn07991; gapfilling)
NADPH + H+ + 3-Oxooctadecanoyl-[acyl-carrier protein] <=> NADP + R-3-Hydroxyoctadecanoyl-acyl-carrierprotein- (rxn07992; gapfilling)
NADPH + H+ + 3-oxo-cis-vacc-11-enoyl-[acyl-carrier protein] <=> NADP + (R)-3-hydroxy-cis-vacc-11-enoyl-[acyl-carrier protein] (rxn07993; gapfilling)
Malonyl-acyl-carrierprotein- + cis-dec-3-enoyl-[acyl-carrier protein] <=> CO2 + ACP + 3-oxo-cis-dodec-5-enoyl-[acyl-carrier protein] (rxn07997; gapfilling)
Malonyl-acyl-carrierprotein- + cis-dodec-5-enoyl-[acyl-carrier protein] <=> CO2 + ACP + 3-oxo-cis-myristol-7-eoyl-[acyl-carrier protein] (rxn07998; gapfilling)
Malonyl-acyl-carrierprotein- + Tetradecenoyl-ACP <=> CO2 + ACP + 3-oxo-cis-palm-9-eoyl-[acyl-carrier protein] (rxn08000; gapfilling)
Malonyl-acyl-carrierprotein- + Palmitoyl-ACP <=> CO2 + ACP + 3-Oxooctadecanoyl-[acyl-carrier protein] (rxn08001; gapfilling)
Malonyl-acyl-carrierprotein- + Hexadecenoyl-ACP <=> CO2 + ACP + 3-oxo-cis-vacc-11-enoyl-[acyl-carrier protein] (rxn08002; gapfilling)
H2O + L-alanine-D-glutamate-meso-2,6-diaminoheptanedioate-D-alanine <=> D-Alanine + L-alanine-D-glutamate-meso-2,6-diaminoheptanedioate (rxn08007; gapfilling)
ATP + Myristic acid + ACP <=> PPi + AMP + Myristoyl-ACP (rxn08014; gapfilling)
ATP + ACP + tetradecenoate <=> PPi + AMP + H+ + Tetradecenoyl-ACP (rxn08015; gapfilling)
ATP + Palmitate + ACP <=> PPi + AMP + H+ + Palmitoyl-ACP (rxn08016; gapfilling)
ATP + ACP + hexadecenoate <=> PPi + AMP + H+ + Hexadecenoyl-ACP (rxn08017; gapfilling)
ATP + ACP + octadecenoate <=> PPi + AMP + H+ + Octadecenoyl-ACP (rxn08018; gapfilling)
ATP + ocdca + ACP <=> PPi + AMP + H+ + Octadecanoyl-ACP (rxn08019; gapfilling)
ATP + ddca + ACP <=> PPi + AMP + Dodecanoyl-ACP (rxn08020; gapfilling)
ATP + Decanoate + ACP <=> PPi + AMP + Decanoyl-ACP (rxn08021; gapfilling)
ATP + octanoate + ACP <=> PPi + AMP + Octanoyl-ACP (rxn08022; gapfilling)
dTDP-4-acetamido-4,6-dideoxy-D-galactose + Undecaprenyl-diphospho-N-acetylglucosamine-N-acetylmannosaminuronate <=> H+ + dTDP + Undecaprenyl-diphospho N-acetylglucosamine-N-acetylmannosaminuronate-N-acetamido-4,6-dideoxy-D-galactose (rxn08023; gapfilling)
Acetyl-CoA + Anthranilate <=> CoA + N-Acetylanthranilate (rxn08034; gapfilling)
H2O + N-Acetyl-D-galactosamine 1-phosphate <=> Phosphate + N-Acetyl-D-chondrosamine (rxn08035; gapfilling)
H2O + N-Acetyl-D-glucosamine1-phosphate <=> Phosphate + N-Acetyl-D-glucosamine (rxn08038; gapfilling)
FAD + strcoa <=> FADH2 + (2E)-Octadecenoyl-CoA (rxn08053; gapfilling)
AMP + GTP <=> ADP + GDP (rxn08066; gapfilling)
AMP + ITP <=> ADP + IDP (rxn08067; gapfilling)
H2O + N-Acetyl-D-glucosamine(anhydrous)N-Acetylmuramyl-tripeptide <=> L-alanine-D-glutamate-meso-2,6-diaminoheptanedioate + N-Acetyl-D-glucosamine(anhydrous)N-Acetylmuramic acid (rxn08073; gapfilling)
H2O + 2 H+ + N-Acetyl-D-glucosamine(anhydrous)N-Acetylmuramyl-tripeptide <=> N-Acetyl-D-glucosamine + 1,6-anhydrous-N-Acetylmuramyl-tripeptide (rxn08074; gapfilling)
H2O + N-Acetyl-D-glucosamine(anhydrous)N-Acetylmuramyl-tetrapeptide <=> L-alanine-D-glutamate-meso-2,6-diaminoheptanedioate-D-alanine + N-Acetyl-D-glucosamine(anhydrous)N-Acetylmuramic acid (rxn08076; gapfilling)
H2O + N-Acetyl-D-glucosamine(anhydrous)N-Acetylmuramyl-tetrapeptide <=> D-Alanine + N-Acetyl-D-glucosamine(anhydrous)N-Acetylmuramyl-tripeptide (rxn08077; gapfilling)
H2O + 2 H+ + N-Acetyl-D-glucosamine(anhydrous)N-Acetylmuramyl-tetrapeptide <=> N-Acetyl-D-glucosamine + 1,6-anhydrous-N-Acetylmuramyl-tetrapeptide (rxn08078; gapfilling)
H2O + N-Acetyl-D-glucosamine(anhydrous)N-Acetylmuramic acid <=> N-Acetyl-D-glucosamine + 1,6-anhydrous-N-Acetylmuramate (rxn08080; gapfilling)
L-alanine-D-glutamate <=> L-alanine-L-glutamate (rxn08100; gapfilling)
Pyridoxal phosphate + L-Alanine <=> Pyruvate + Pyridoxamine phosphate (rxn08103; gapfilling)
applipoprotein + phosphatidylethanolamine dihexadecanoyl <=> H+ + Lipoprotein + 2-Acyl-sn-glycero-3-phosphoethanolamine (n-C16:0) (rxn08119; gapfilling)
applipoprotein + Phosphatidylglycerol dihexadecanoyl <=> H+ + Lipoprotein + 2-Acyl-sn-glycero-3-phosphoglycerol hexadecanoyl (rxn08120; gapfilling)
H2O + 1,6-anhydrous-N-Acetylmuramyl-tripeptide <=> 2 H+ + L-alanine-D-glutamate-meso-2,6-diaminoheptanedioate + 1,6-anhydrous-N-Acetylmuramate (rxn08123; gapfilling)
H2O + 1,6-anhydrous-N-Acetylmuramyl-tetrapeptide <=> 2 H+ + L-alanine-D-glutamate-meso-2,6-diaminoheptanedioate-D-alanine + 1,6-anhydrous-N-Acetylmuramate (rxn08124; gapfilling)
H2O + 1,6-anhydrous-N-Acetylmuramyl-tetrapeptide <=> D-Alanine + 1,6-anhydrous-N-Acetylmuramyl-tripeptide (rxn08125; gapfilling)
H2O + ATP + 1,6-anhydrous-N-Acetylmuramate <=> ADP + H+ + MurNAc 6-phosphate (rxn08136; gapfilling)
L-Aspartate + Ubiquinone-8 <=> Iminoaspartate + Ubiquinol-8 (rxn08166; gapfilling)
L-Aspartate + Menaquinone 8 <=> Iminoaspartate + Menaquinol 8 (rxn08167; gapfilling)
L-Aspartate + Fumarate <=> Succinate + Iminoaspartate (rxn08168; gapfilling)
2 S-Adenosyl-L-methionine + phosphatidylethanolamine dihexadec-9enoyl <=> 2 S-Adenosyl-homocysteine + 3 H+ + cyclopropane phosphatidylethanolamine dihexadec-9,10-cyclo-anoyl (rxn08206; gapfilling)
2 S-Adenosyl-L-methionine + Phosphatidylglycerol dihexadec-9-enoyl <=> 2 S-Adenosyl-homocysteine + 2 H+ + cyclopropane phosphatidylglycerol dihexadec-9,10-cyclo-anoyl (rxn08207; gapfilling)
2 S-Adenosyl-L-methionine + phosphatidylethanolamine dioctadec-11-enoyl <=> 2 S-Adenosyl-homocysteine + 3 H+ + cyclopropane phosphatidylethanolamine dioctadec-11,12-cyclo-anoyl (rxn08208; gapfilling)
2 S-Adenosyl-L-methionine + Phosphatidylglycerol dioctadec-11-enoyl <=> 2 S-Adenosyl-homocysteine + 2 H+ + cyclopropane phosphatidylglycerol dioctadec-11,12-cyclo-anoyl (rxn08209; gapfilling)
H2O + cardiolipin tetradodecanoyl <=> 1,2-didodecanoyl-sn-glycerol 3-phosphate + Phosphatidylglycerol didodecanoyl (rxn08219; gapfilling)
H2O + cardiolipin tetratetradecanoyl <=> 1,2-ditetradecanoyl-sn-glycerol 3-phosphate + Phosphatidylglycerol ditetradecanoyl (rxn08220; gapfilling)
H2O + cardiolipin tetratetradec-7-enoyl <=> 1,2-ditetradec-7-enoyl-sn-glycerol 3-phosphate + Phosphatidylglycerol ditetradec-7-enoyl (rxn08221; gapfilling)
H2O + cardiolipin tetrahexadecanoyl <=> 1,2-dihexadecanoyl-sn-glycerol 3-phosphate + Phosphatidylglycerol dihexadecanoyl (rxn08222; gapfilling)
H2O + cardiolipin tetrahexadec-9-enoyl <=> 1,2-dihexadec-9-enoyl-sn-glycerol 3-phosphate + Phosphatidylglycerol dihexadec-9-enoyl (rxn08223; gapfilling)
H2O + cardiolipin tetraoctadecanoyl <=> 1,2-dioctadecanoyl-sn-glycerol 3-phosphate + Phosphatidylglycerol dioctadecanoyl (rxn08224; gapfilling)
H2O + cardiolipin tetraoctadec-11-enoyl <=> 1,2-dioctadec-11-enoyl-sn-glycerol 3-phosphate + Phosphatidylglycerol dioctadec-11-enoyl (rxn08225; gapfilling)
2 Phosphatidylglycerol didodecanoyl <=> Glycerol + cardiolipin tetradodecanoyl (rxn08226; gapfilling)
2 Phosphatidylglycerol ditetradecanoyl <=> Glycerol + cardiolipin tetratetradecanoyl (rxn08227; gapfilling)
2 Phosphatidylglycerol ditetradec-7-enoyl <=> Glycerol + cardiolipin tetratetradec-7-enoyl (rxn08228; gapfilling)
2 Phosphatidylglycerol dihexadecanoyl <=> Glycerol + cardiolipin tetrahexadecanoyl (rxn08229; gapfilling)
2 Phosphatidylglycerol dihexadec-9-enoyl <=> Glycerol + cardiolipin tetrahexadec-9-enoyl (rxn08230; gapfilling)
2 Phosphatidylglycerol dioctadecanoyl <=> Glycerol + cardiolipin tetraoctadecanoyl (rxn08231; gapfilling)
2 Phosphatidylglycerol dioctadec-11-enoyl <=> Glycerol + cardiolipin tetraoctadec-11-enoyl (rxn08232; gapfilling)
Carnitine + gamma-butyrobetainyl-CoA <=> gamma-butyrobetaine + Carnitinyl-CoA (rxn08254; gapfilling)
ATP + CoA + Carnitine <=> ADP + Phosphate + Carnitinyl-CoA (rxn08255; gapfilling)
Carnitinyl-CoA <=> D-carnitinyl-CoA (rxn08256; gapfilling)
crotonobetaine + Carnitinyl-CoA => Carnitine + crotonobetainyl-CoA (rxn08257; conditional)
  requires: Crotonobetainyl-CoA:carnitine CoA-transferase (EC 2.8.3.-)
3 H+ + H2CO3 + Cyanate <=> 2 CO2 + NH3 (rxn08277; gapfilling)
H2O + H+ + dATP <=> NH3 + dITP (rxn08313; gapfilling)
H2O + 2,3-dihydroxybenzoylserine <=> L-Serine + 2,3-Dihydroxybenzoate (rxn08328; gapfilling)
NADPH + H+ + 2,5-diketo-D-gluconate <=> NADP + 2-Dehydro-L-gulonate (rxn08345; conditional)
  requires: 2,5-didehydrogluconate reductase (EC 1.1.1.274)
NADH + H+ + 2,5-diketo-D-gluconate <=> NAD + 5-Dehydrogluconate (rxn08346; gapfilling)
NADPH + H+ + 2,5-diketo-D-gluconate <=> NADP + 5-Dehydrogluconate (rxn08347; conditional)
  requires: gluconate 2-dehydrogenase (EC 1.1.1.215)
S-Adenosyl-L-methionine + 2-Octaprenyl-3-methyl-5-hydroxy-6-methoxy-1,4-benzoquinol <=> S-Adenosyl-homocysteine + H+ + Ubiquinol-8 (rxn08353; gapfilling)
ATP + 1-Deoxy-D-xylulose <=> ADP + H+ + 1-deoxy-D-xylulose5-phosphate (rxn08380; gapfilling)
NADH + H+ + trans-3-cis-5-dodecenoyl-[acyl-carrier protein] <=> NAD + cis-dodec-5-enoyl-[acyl-carrier protein] (rxn08386; gapfilling)
NADPH + H+ + trans-3-cis-5-dodecenoyl-[acyl-carrier protein] <=> NADP + cis-dodec-5-enoyl-[acyl-carrier protein] (rxn08387; gapfilling)
NADH + H+ + trans-3-cis-7-myristoleoyl-[acyl-carrier protein] <=> NAD + Tetradecenoyl-ACP (rxn08390; gapfilling)
NADPH + H+ + trans-3-cis-7-myristoleoyl-[acyl-carrier protein] <=> NADP + Tetradecenoyl-ACP (rxn08391; gapfilling)
NADH + H+ + trans-3-cis-9-palmitoleoyl-[acyl-carrier protein] <=> NAD + Hexadecenoyl-ACP (rxn08394; gapfilling)
NADPH + H+ + trans-3-cis-9-palmitoleoyl-[acyl-carrier protein] <=> NADP + Hexadecenoyl-ACP (rxn08395; gapfilling)
NADH + H+ + trans-octadec-2-enoyl-[acyl-carrier protein] <=> NAD + Octadecanoyl-ACP (rxn08396; gapfilling)
NADPH + H+ + trans-octadec-2-enoyl-[acyl-carrier protein] <=> NADP + Octadecanoyl-ACP (rxn08397; gapfilling)
NADH + H+ + trans-3-cis-11-vacceoyl-[acyl-carrier protein] <=> NAD + Octadecenoyl-ACP (rxn08398; gapfilling)
NADPH + H+ + trans-3-cis-11-vacceoyl-[acyl-carrier protein] <=> NADP + Octadecenoyl-ACP (rxn08399; gapfilling)
4 H+ + core oligosaccharide lipid A + (enterobacterial common antigen)x4 undecaprenyl-diphosphate <=> Bactoprenyl diphosphate + (enterobacterial common antigen)x4 core oligosaccharide lipid A (rxn08407; gapfilling)
2 Undecaprenyl-diphospho N-acetylglucosamine-N-acetylmannosaminuronate-N-acetamido-4,6-dideoxy-D-galactose <=> H+ + Bactoprenyl diphosphate + (enterobacterial common antigen)x2 undecaprenyl-diphosphate (rxn08408; gapfilling)
(enterobacterial common antigen)x2 undecaprenyl-diphosphate + Undecaprenyl-diphospho N-acetylglucosamine-N-acetylmannosaminuronate-N-acetamido-4,6-dideoxy-D-galactose <=> H+ + Bactoprenyl diphosphate + (enterobacterial common antigen)x3 undecaprenyl-diphosphate (rxn08409; gapfilling)
(enterobacterial common antigen)x3 undecaprenyl-diphosphate + Undecaprenyl-diphospho N-acetylglucosamine-N-acetylmannosaminuronate-N-acetamido-4,6-dideoxy-D-galactose <=> H+ + Bactoprenyl diphosphate + (enterobacterial common antigen)x4 undecaprenyl-diphosphate (rxn08410; gapfilling)
3 H+ + kdo2-lipid iva + Hexadecenoyl-ACP <=> ACP + KDO(2)-lipid IV(A) with palmitoleoyl (rxn08417; gapfilling)
Myristoyl-ACP + KDO(2)-lipid IV(A) with palmitoleoyl <=> 2 H+ + ACP + cold adapted KDO(2)-lipid (A) (rxn08418; gapfilling)
3 (2,3-Dihydroxybenzoyl)adenylate + 3 L-seryl-AMP <=> 6 AMP + 12 H+ + Enterobactin (rxn08420; gapfilling)
3 H2O + Enterobactin <=> 3 H+ + 3 2,3-dihydroxybenzoylserine (rxn08421; gapfilling)
D-fructose-6-phosphate <=> Glyceraldehyde3-phosphate + Glycerone (rxn08429; gapfilling)
H2O + D-fructose-6-phosphate <=> Phosphate + D-Fructose (rxn08430; gapfilling)
H2O + Tetradecenoyl-ACP <=> ACP + tetradecenoate (rxn08435; gapfilling)
H2O + Palmitoyl-ACP <=> Palmitate + ACP (rxn08436; gapfilling)
H2O + Hexadecenoyl-ACP <=> ACP + hexadecenoate (rxn08437; gapfilling)
H2O + Decanoyl-CoA <=> CoA + H+ + Decanoate (rxn08439; gapfilling)
H2O + Lauroyl-CoA <=> CoA + H+ + ddca (rxn08440; gapfilling)
H2O + Myristoyl-CoA <=> CoA + H+ + Myristic acid (rxn08441; gapfilling)
H2O + Tetradecenoyl-CoA <=> CoA + 2 H+ + tetradecenoate (rxn08442; gapfilling)
H2O + Hexadecenoyl-CoA <=> CoA + 2 H+ + hexadecenoate (rxn08443; gapfilling)
H2O + Octadecenoyl-CoA <=> CoA + 2 H+ + octadecenoate (rxn08445; gapfilling)
H2O + Hexanoyl-CoA <=> CoA + H+ + Hexanoate (rxn08446; gapfilling)
H2O + Octanoyl-CoA <=> CoA + H+ + octanoate (rxn08447; gapfilling)
NADH + FAD + H+ <=> NAD + FADH2 (rxn08458; conditional)
NAD + hydroxymethylglutathione <=> NADH + H+ + S-Formylglutathione (rxn08460; gapfilling)
GSH + Formaldehyde <=> hydroxymethylglutathione (rxn08463; gapfilling)
FADH2 + 2 Fe+3 <=> FAD + 2 H+ + 2 Fe+2 (rxn08491; gapfilling)
NADPH + H+ + flavodoxin (oxidized) <=> NADP + flavodoxin (reduced) (rxn08519; gapfilling)
NADH + H+ + Riboflavin <=> NAD + Reduced riboflavin (rxn08521; conditional)
H2O + fructoselysine Phosphate <=> L-Lysine + H+ + D-glucose-6-phosphate (rxn08530; gapfilling)
ATP + fructoselysine <=> ADP + fructoselysine Phosphate (rxn08532; gapfilling)
H2O + D-Galactose 1-phosphate <=> Phosphate + Galactose (rxn08571; gapfilling)
H2O + O2 + gamma-glutamyl-putrescine <=> NH3 + H2O2 + gamma-glutamyl-gamma-butyraldehyde (rxn08603; gapfilling)
ATP + L-Glutamate + Putrescine <=> ADP + Phosphate + H+ + gamma-glutamyl-putrescine (rxn08604; gapfilling)
Glycogen <=> branching glycogen (rxn08605; gapfilling)
Acetyl-CoA + D-Glucose <=> CoA + 6-Acetyl-D-glucose (rxn08607; gapfilling)
NADPH + H+ + GDP-4-oxo-L-fucose <=> NADP + GDP-L-fucose (rxn08666; gapfilling)
H2O + GppppG <=> 2 GDP + 2 H+ (rxn08667; gapfilling)
2 GSH + glutaredoxin (oxidized) <=> Oxidized glutathione + glutaredoxin (reduced) (rxn08670; gapfilling)
H2O + D-Glucuronate 1-phosphate <=> Phosphate + H+ + Glucuronate (rxn08684; gapfilling)
2 O2 + H2S <=> Sulfate + H+ (rxn08688; gapfilling)
Hexadecenoyl-CoA <=> H+ + (2E)-Hexadecenoyl-CoA (rxn08706; gapfilling)
Acetyl-CoA + Hexanoate <=> Acetate + Hexanoyl-CoA (rxn08733; gapfilling)
CoA + 3-Oxostearoyl-CoA <=> Acetyl-CoA + Palmitoyl-CoA (rxn08767; gapfilling)
core oligosaccharide lipid A + undecaprenyl phosphate-4-amino-4-deoxy-L-arabinose <=> 2 H+ + Undecaprenylphosphate + 4-Amino-4-deoxy-L-arabinose modified core oligosaccharide lipid A (rxn08772; gapfilling)
H2O + L-alanine-D-glutamate-meso-2,6-diaminoheptanedioate <=> meso-2,6-Diaminopimelate + L-alanine-D-glutamate (rxn08773; gapfilling)
H2O + L-alanine-L-glutamate <=> L-Glutamate + L-Alanine (rxn08775; gapfilling)
2-Acyl-sn-glycero-3-phosphoethanolamine dodecanoyl + Phosphatidylglycerol didodecanoyl <=> Glycerophosphoethanolamine + acyl phosphatidylglycerol dodecanoyl (rxn08824; gapfilling)
2-Acyl-sn-glycero-3-phosphoethanolamine tetradecanoyl + Phosphatidylglycerol ditetradecanoyl <=> Glycerophosphoethanolamine + acyl phosphatidylglycerol tetradecanoyl (rxn08825; gapfilling)
2-Acyl-sn-glycero-3-phosphoethanolamine tetradec-7-enoyl + Phosphatidylglycerol ditetradec-7-enoyl <=> Glycerophosphoethanolamine + acyl phosphatidylglycerol tetradec-7-enoyl (rxn08826; gapfilling)
2-Acyl-sn-glycero-3-phosphoethanolamine (n-C16:0) + Phosphatidylglycerol dihexadecanoyl <=> Glycerophosphoethanolamine + acyl phosphatidylglycerol hexadecanoyl (rxn08827; gapfilling)
2-Acyl-sn-glycero-3-phosphoethanolamine hexadec-9-enoyl + Phosphatidylglycerol dihexadec-9-enoyl <=> Glycerophosphoethanolamine + acyl phosphatidylglycerol hexadec-9-enoyl (rxn08828; gapfilling)
2-Acyl-sn-glycero-3-phosphoethanolamine (n-C18:0) + Phosphatidylglycerol dioctadecanoyl <=> Glycerophosphoethanolamine + acyl phosphatidylglycerol octadecanoyl (rxn08829; gapfilling)
2-Acyl-sn-glycero-3-phosphoethanolamine octadec-11-enoyl + Phosphatidylglycerol dioctadec-11-enoyl <=> Glycerophosphoethanolamine + acyl phosphatidylglycerol octadec-11-enoyl (rxn08830; gapfilling)
2-Acyl-sn-glycero-3-phosphoglycerol dodecanoyl + Phosphatidylglycerol didodecanoyl <=> Glycerophosphoglycerol + acyl phosphatidylglycerol dodecanoyl (rxn08831; gapfilling)
2-Acyl-sn-glycero-3-phosphoglycerol tetradecanoyl + Phosphatidylglycerol ditetradecanoyl <=> Glycerophosphoglycerol + acyl phosphatidylglycerol tetradecanoyl (rxn08832; gapfilling)
2-Acyl-sn-glycero-3-phosphoglycerol tetradec-7-enoyl + Phosphatidylglycerol ditetradec-7-enoyl <=> Glycerophosphoglycerol + acyl phosphatidylglycerol tetradec-7-enoyl (rxn08833; gapfilling)
2-Acyl-sn-glycero-3-phosphoglycerol hexadecanoyl + Phosphatidylglycerol dihexadecanoyl <=> Glycerophosphoglycerol + acyl phosphatidylglycerol hexadecanoyl (rxn08834; gapfilling)
2-Acyl-sn-glycero-3-phosphoglycerol hexadec-9-enoyl + Phosphatidylglycerol dihexadec-9-enoyl <=> Glycerophosphoglycerol + acyl phosphatidylglycerol hexadec-9-enoyl (rxn08835; gapfilling)
2-Acyl-sn-glycero-3-phosphoglycerol octadecanoyl + Phosphatidylglycerol dioctadecanoyl <=> Glycerophosphoglycerol + acyl phosphatidylglycerol octadecanoyl (rxn08836; gapfilling)
2-Acyl-sn-glycero-3-phosphoglycerol octadec-11-enoyl + Phosphatidylglycerol dioctadec-11-enoyl <=> Glycerophosphoglycerol + acyl phosphatidylglycerol octadec-11-enoyl (rxn08837; gapfilling)
ATP + L-Lysine + tRNA(Lys) <=> PPi + AMP + L-Lysine-tRNA (Lys) (rxn08857; gapfilling)
Malonyl-acyl-carrierprotein- <=> CO2 + Acetyl-ACP (rxn08861; conditional)
H2O + two disacharide linked murein units, pentapeptide crosslinked tetrapeptide (A2pm->D-ala) (middle of chain) <=> D-Alanine + two disacharide linked murein units, tetrapeptide corsslinked tetrapeptide (A2pm->D-ala) (middle of chain) (rxn08890; gapfilling)
H2O + three disacharide linked murein units (pentapeptide crosslinked tetrapeptide (A2pm->D-ala) tetrapeptide corsslinked tetrapeptide (A2pm->D-ala)) (middle of chain) <=> D-Alanine + three disacharide linked murein units (tetrapeptide crosslinked tetrapeptide (A2pm->D-ala) & tetrapeptide corsslinked tetrapeptide (A2pm->D-ala)) (middle of chain) (rxn08891; gapfilling)
H2O + two linked disacharide pentapeptide and tetrapeptide murein units (uncrosslinked, middle of chain) <=> D-Alanine + two linked disacharide tetrapeptide murein units (uncrosslinked, middle of chain) (rxn08893; gapfilling)
H2O + two linked disacharide pentapeptide and tripeptide murein units (uncrosslinked, middle of chain) <=> D-Alanine + two linked disacharide tetrapeptide and tripeptide murein units (uncrosslinked, middle of chain) (rxn08894; gapfilling)
2 H2O + two disacharide linked murein units, tetrapeptide corsslinked tetrapeptide (A2pm->D-ala) (middle of chain) <=> two linked disacharide tetrapeptide murein units (uncrosslinked, middle of chain) (rxn08895; gapfilling)
H2O + two disacharide linked murein units, tripeptide crosslinked tetrapeptide (A2pm->D-ala) (middle of chain) <=> two linked disacharide tetrapeptide and tripeptide murein units (uncrosslinked, middle of chain) (rxn08896; gapfilling)
2 H2O + two disacharide linked murein units, pentapeptide crosslinked tetrapeptide (A2pm->D-ala) (middle of chain) <=> two linked disacharide pentapeptide and tetrapeptide murein units (uncrosslinked, middle of chain) (rxn08897; gapfilling)
H2O + three disacharide linked murein units (tetrapeptide crosslinked tetrapeptide (A2pm->D-ala) & tetrapeptide corsslinked tetrapeptide (A2pm->D-ala)) (middle of chain) <=> three disacharide linked murein units (tetrapeptide crosslinked tetrapeptide (A2pm->D-ala), one uncrosslinked tetrapaptide) (middle of chain) (rxn08898; gapfilling)
H2O2 + L-Methionine <=> H2O + L-Methionine Sulfoxide (rxn08912; gapfilling)
H2O2 + L-Methionine <=> H2O + L-methionine-R-sulfoxide (rxn08913; gapfilling)
trdrd + L-Methionine Sulfoxide <=> H2O + L-Methionine + trdox (rxn08918; gapfilling)
trdrd + L-methionine-R-sulfoxide <=> H2O + L-Methionine + trdox (rxn08919; gapfilling)
H2O + two disacharide linked murein units, pentapeptide crosslinked tetrapeptide (A2pm->D-ala) (middle of chain) <=> Ala-Ala + two disacharide linked murein units, tripeptide crosslinked tetrapeptide (A2pm->D-ala) (middle of chain) (rxn08926; gapfilling)
H2O + two linked disacharide tetrapeptide murein units (uncrosslinked, middle of chain) <=> D-Alanine + two linked disacharide tetrapeptide and tripeptide murein units (uncrosslinked, middle of chain) (rxn08927; gapfilling)
H2O + two linked disacharide tetrapeptide and tripeptide murein units (uncrosslinked, middle of chain) <=> D-Alanine + two linked disacharide tripeptide murein units (uncrosslinked, middle of chain) (rxn08929; gapfilling)
H2O + two disacharide linked murein units, pentapeptide corsslinked tripeptide (A2pm->A2pm) (middle of chain) <=> Ala-Ala + two disacharide linked murein units, tripeptide crosslinked tripeptide (A2pm->A2pm) (middle of chain) (rxn08930; gapfilling)
2 H2O + two disacharide linked murein units, tripeptide crosslinked tripeptide (A2pm->A2pm) (middle of chain) <=> two linked disacharide tripeptide murein units (uncrosslinked, middle of chain) (rxn08931; gapfilling)
2 H2O + two disacharide linked murein units, pentapeptide corsslinked tripeptide (A2pm->A2pm) (middle of chain) <=> two linked disacharide pentapeptide and tripeptide murein units (uncrosslinked, middle of chain) (rxn08932; gapfilling)
two linked disacharide tetrapeptide murein units (uncrosslinked, middle of chain) <=> 2 N-Acetyl-D-glucosamine(anhydrous)N-Acetylmuramyl-tetrapeptide (rxn08937; gapfilling)
two linked disacharide tetrapeptide and tripeptide murein units (uncrosslinked, middle of chain) <=> N-Acetyl-D-glucosamine(anhydrous)N-Acetylmuramyl-tripeptide + N-Acetyl-D-glucosamine(anhydrous)N-Acetylmuramyl-tetrapeptide (rxn08938; gapfilling)

These steps belong to the pathway Other reactions. (part 7 of 10)